Text mining of the figure suggests these Homo sapiens genes: INS, ACR, SPN

Caption: a Schematic illustration of the major synaptic inputs (glutamatergic and GABAergic) and regulatory factors (neuromodulators and neuroinflammatory signals) governing PV interneurons activity and their outputs onto SPNs. Receptors are color-coded, with their signalings pathway detailed in b-d. b-d Summaries comparing the dynamics of key neurotransmitters (dopamine, b; acetylcholine, c; 5-HT, d) under normal and PD conditions, and the resultant convergent drive toward PVIN hypoactivity
Paper: Braking Parkinson’s progression: the hypothetical druggable role of striatal parvalbumin interneurons. Quansheng He, et al. NPJ Parkinsons Dis. 2026;12(NA). PMC13236978, F2
Pathway figure: Circuit and modulation of striatal PV interneurons
